Relations of Homo sapiens ZNF480 in Comparative Toxicogenomics Database, through Pathway Commons

ZNF480 is affected by 17beta-estradiol [PMID 21185374]; 4,4'-sulfonyldiphenol [PMID 31601247]; Zinc deficiency [PMID 22171008]; acrolein [PMID 32699268]; aflatoxin B1 [PMID 27153756]; alpha-pinene [PMID 32699268]; benzo[a]pyrene [PMID 22316170, 27901495]; clorgyline [PMID 19691856]; dicrotophos [PMID 28302478]; geldanamycin [PMID 26705709]; ozone [PMID 32699268, 35430440]; paracetamol [PMID 26690555]; temozolomide [PMID 31758290]; valproic acid [PMID 29154799]; volatile organic compound [PMID 32699268]; vorinostat [PMID 27188386].